Compound: Ethylenethiourea
KEGG compound C14398
Also called: 2-Mercaptoimidazoline

[Properties]
  Formula: C3H6N2S
  Exact mass: 102.0252
  Mol weight: 102.16

[Cross-references]
  CAS: 96-45-7
  PubChem: 17395398
  ChEBI: 34750
  NIKKAJI: J3.970E
